Regulon: LJ1265 regulon
Organism: Lactobacillus johnsonii NCC 533
Source: RegPrecise 3
Regulator type: Transcription factor
Regulation mode: repressor
Size: 6 genes in 2 operons
Method: comparative genomics reconstruction; positions are relative to the first gene's start codon
Biological process: Pentose utilization
Regulator family: LacI
Regulator locus tag: LJ1265
Regulog: LJ1265 - Lactobacillaceae

Regulated operons:
Operon LJ1266-LJ1267-LJ1268
  Site: TTTTGTAAGCATTTACAAGA at -45 (score 6.6)
  LJ1266: Transketolase, N-terminal section (EC 2.2.1.1)
  LJ1267: Transketolase, C-terminal section (EC 2.2.1.1)
  LJ1268: Predicted pentose kinase
Operon LJ1265-LJ1264-LJ1263
  Site: TCTTGTAAATGCTTACAAAA at -108 (score 6.6)
  LJ1265: Predicted pentose utilization transcriptional regulator, LacI family
  LJ1264: Predicted pentose isomerase, TM0951
  LJ1263: Conserved hypothetical protein
